Regulator: JUN
Type: protein
Organism: Homo sapiens
Identifier: P05412
Protein name: Transcription factor Jun

Targets:
JUN up-regulates Brown_adipogenesis (phenotype) (indirect). PMID 22944199
JUN up-regulates Cell_migration (phenotype) (indirect). PMID 23151663
JUN up-regulates MTHFR (indirect). PMID 18065414
JUN up-regulates Monocyte_differentiation (phenotype) (indirect). PMID 17041602
JUN up-regulates Proliferation (phenotype) (indirect). PMID 9878062
JUN increases the expression of RACK1. PMID 17482134
JUN down-regulates Apoptosis (phenotype) (indirect). PMID 12553907
JUN up-regulates the activity of SMAD4 by binding. PMID 9312063
JUN up-regulates the activity of SPI1 by binding. PMID 12393465
JUN up-regulates TCF4 by binding. PMID 16007074
JUN down-regulates the activity of SMAD3 by binding. PMID 10871633
JUN is a component of AP1 (complex). PMID 1904542, PMID 25875593, PMID 3142692, PMID 2467839
JUN is a component of SMAD3/JUN (complex). PMID 9732876
JUN is a component of SMAD4/JUN (complex). PMID 9312063
JUN increases the expression of ABCB1 by transcriptional regulation (indirect). PMID 10369069
JUN increases the expression of AGR2 by transcriptional regulation. PMID 39914384
JUN increases the expression of CFI by transcriptional regulation (indirect). PMID 10630630
JUN increases the expression of CYP19A1 by transcriptional regulation (indirect). PMID 19022561
JUN increases the expression of DDIT3 by transcriptional regulation (indirect). PMID 19299913
JUN increases the expression of FOSL1 by transcriptional regulation. PMID 13679379
JUN increases the expression of GCH1 by transcriptional regulation (indirect). PMID 16149046
JUN increases the expression of GLS by transcriptional regulation. PMID 28111979
JUN increases the expression of HSD3B2 by transcriptional regulation (indirect). PMID 19022561
JUN increases the expression of KRT16 by transcriptional regulation (indirect). PMID 12954631
JUN increases the expression of LORICRIN by transcriptional regulation (indirect). PMID 12200429
JUN increases the expression of MALL by transcriptional regulation. PMID 42017444
JUN increases the expression of MMP13 by transcriptional regulation (indirect). PMID 20338993
JUN increases the expression of RCAN1 by transcriptional regulation (indirect). PMID 18641051
JUN increases the expression of SERPINA3 by transcriptional regulation (indirect). PMID 11027208
JUN increases the expression of STAR by transcriptional regulation (indirect). PMID 19022561
JUN increases the expression of TGFB1 by transcriptional regulation. PMID 23936544
JUN increases the expression of TNFAIP6 by transcriptional regulation. PMID 8454627
JUN increases the expression of miR-155 (microRNA) by transcriptional regulation. PMID 24708856